Curated chemical-gene interactions, Comparative Toxicogenomics Database
Organism: Bos taurus

Interactions in context:
- the compound inhibits the reaction [[epigallocatechin gallate co-treated with arsenite] results in decreased expression of and results in decreased activity of CAT protein] (PMID 26375285)
- the compound inhibits the reaction [Cadmium results in increased expression of HAS3 mRNA] (PMID 39837363)
- the compound inhibits the reaction [Acrolein results in increased expression of HMOX1 protein] (PMID 16480751)
- the compound inhibits the reaction [lead nitrate results in increased expression of HSP90B1 protein] (PMID 20071421)
- the compound inhibits the reaction [lead nitrate results in increased expression of HSPA5 protein] (PMID 20071421)
- the compound inhibits the reaction [[Cadmium Chloride results in increased abundance of Cadmium] which affects the localization of RELA protein] (PMID 34822840)
- the compound inhibits the reaction [[Cadmium Chloride results in increased abundance of Cadmium] which results in increased expression of SLC39A8 mRNA] (PMID 34822840)

Effects on cell and tissue processes:
- the compound inhibits the reaction [[epigallocatechin gallate co-treated with arsenite] results in increased apoptotic process], in Aorta, Endothelial Cells, Cells, Cultured (PMID 26375285)
- the compound inhibits the reaction [[Cadmium affects hyaluronan metabolic process] which results in increased secretion of Hyaluronic Acid], in Aorta, Endothelial Cells (PMID 39837363)
- the compound inhibits the reaction [[[Cadmium Chloride results in increased abundance of Cadmium] which affects protein import into nucleus] which results in increased import of RELA protein], in Aorta, Endothelial Cells, Cells, Cultured (PMID 34822840)
- the compound inhibits the reaction [[epigallocatechin gallate co-treated with arsenite] results in increased reactive oxygen species biosynthetic process], in Aorta, Endothelial Cells, Cells, Cultured (PMID 26375285)

Compound: pyrazolanthrone (MeSH C432165)
